A compound

## Properties
- Formula: C6H8N2O3S
- Exact mass: 188.0256
- Mol weight: 188.21

## Pathways
- Biotin metabolism (map00780)

This compound is Tetranorbiotin.
KEGG compound C20385

## Cross-references
- PubChem: 163312123
- ChEBI: 133909
